trans-Zeatin riboside monophosphate (cpd16331) in ModelSEED biochemistry

formula C15H20N5O8P, charge -2, mass 430.0; SMILES C/C(=C\CNc1ncnc2c1ncn2[C@@H]1O[C@H](COP(=O)([O-])[O-])[C@@H](O)[C@H]1O)CO; InChIKey IRILMCCKFANGJQ-HNNGNKQASA-L

Synonyms: 9-ribosyl-trans-zeatin 5'-phosphate; N-[(2E)-4-hydroxy-3-methylbut-2-en-1-yl]-5'-O-phosphonatoadenosine; ZMP; tZRMP

KEGG C16430; MetaCyc CPD-4206; ChEBI 87947

Formed in:
- H2O + NADPH + Isopentenyl-AMP => NADP + 3 H+ + trans-Zeatin riboside monophosphate (rxn11693)
- H2O + trans-Zeatin riboside diphosphate => Phosphate + 2 H+ + trans-Zeatin riboside monophosphate (rxn11694)
- O2 + Isopentenyl-AMP + Reduced flavoprotein <=> H2O + Oxidized flavoprotein + trans-Zeatin riboside monophosphate (rxn15714)
- NADPH + Isopentenyl-AMP => NADP + trans-Zeatin riboside monophosphate (rxn30830)
- trans-Zeatin riboside diphosphate => Phosphate + trans-Zeatin riboside monophosphate (rxn30834)
- O2 + Isopentenyl-AMP + Reduced flavin <=> H2O + H+ + Flavin + trans-Zeatin riboside monophosphate (rxn41453)
- NADPH + O2 + H+ + Isopentenyl-AMP => H2O + NADP + trans-Zeatin riboside monophosphate (rxn52514)
Consumed in:
- 2 H+ + trans-Zeatin riboside monophosphate <=> Dihydrozeatin riboside monophosphate (rxn11695)
- H2O + trans-Zeatin riboside monophosphate => Phosphate + trans-Zeatin riboside (rxn11696)
- H2O + trans-Zeatin riboside monophosphate <=> ribose-5-phosphate + Zeatin (rxn23925)